Candidate Homo sapiens genes, from OCR of the figure and alias matching: EGF, EGFR, IQGAP1, GRB2, COIL, S100B, CDC42, RAC1, CTNNB1, CDH1, APC

Caption: An example of a cluster illustrating Ras activation. Ras signalling affects many cellular functions, including cell proliferation, apoptosis, migration, fate specification, and differentiation. Ras is a membrane-anchored GTPase that is normally activated in response to the binding of extracellular ligands, such as epidermal growth factor (EGF), to a receptor tyrosine kinase (RTK), e.g. epidermal growth factor receptor (EGFR). Under normal physiological conditions, the EGFR kinase domain is intrinsically autoinhibited. EGF binding to the extracellular domain transmits a signal which propagates through the transmembrane domain resulting in EGFR dimerization and activation. EGFR activation results from the formation of an asymmetric dimer in which the C-terminal lobe of one kinase domain plays a role analogous to that of cyclin in activated cyclin-dependent kinase (CDK)/cyclin complexes (). Signalling proceeds through SHC-transforming protein 1 (SHC), Growth factor receptor-bound protein 2 (Grb2) and Son of sevenless (SOS). SOS1, the Ras guanine nucleotide exchange factor (GEF) in the mitogen-activated protein kinase/extracellular signal-related kinase (MAPK/ERK) pathway, is recruited by the adaptor protein Grb2 in response to EGFR activation. Under physiological conditions, Ras is in its inactive GDP-bound state. GEF exchanges GDP for GTP and by so doing activates Ras. Active, GTP-loaded Ras binds monomeric Raf, thereby leading to Raf dimerization, which is the active form of Raf (see ). Ras activates a number of signalling pathways, including the Raf/MAPK kinase/extracellular signal-regulated kinase (Raf/MEK/ERK) pathway, the MEK kinase/SAPK-ERK kinase/Jun N-terminal kinase (MEKK/SEK/JNK) pathway, a phosphatidylinositol 3-kinase (PI3K) Akt for proliferation, and the nuclear factor-kappa B (NF-B) pathway which is mostly related to inflammation. There are three major Ras forms, K-Ras, H-Ras and N-Ras, which largely differ in their hypervariable region (HVR), and in their lipophilic post-translational modification (PTM) group, farnesyl, palmitoyl, prenyl, etc. Calmodulin inhibits K-Ras signalling, but not H-Ras or N-Ras. Ras cofactors, and proteins in their pathways, are partners of the Ras GTPase-activating-like protein (IQGAP1) scaffolding protein. IQGAP1 is a large multi-domain protein with tens of partners already identified. Cytoskeleton proteins actin and myosin, as well as other proteins, are also partners of IQGAP1. Some of these proteins are scaffolding proteins too, including actin which itself also has tens of partners. Further, like Ras, some of these proteins are also anchored in the membrane, including Raf (see ) and actin. Ras acts as a binary signal switch cycling between ON and OFF states. Ras returns to its OFF state via GTP→GDP hydrolysis with the help of the GTPase-activating protein (GAP). GDP-bound Ras is unable to bind its effectors. IQGAP1 binds to and regulates the function of numerous proteins. Over 90 proteins have been reported to associate with IQGAP1, directly or as part of a larger complex (). Most of the binding is to the IQ or C-terminal regions. Some proteins interact with expected binding motifs, such as actin to the CHD, and calmodulin and S100 to the IQ motifs. Unfortunately, no structure is available for complexes of any of IQGAP1 protein partners with the respective IQGAP1 domain. As the figure illustrates, IQGAP1 is also a scaffold in the MEK/ERK cascade. It binds to both MEK1/2 and ERK1/2 and modulates their activation to proximal Raf. There are three Raf kinases, A-Raf, B-Raf and C-Raf. IQGAP1 binds B-Raf, except in the heart where it binds C-Raf. Together with binding Ca2+/calmodulin, it couples Ca2+ to the Ras-Raf-MEK-ERK cascade. IQGAP1 also binds directly to actin and promotes cross-linking of actin filaments. The dynamic cross-linking through IQGAP1, acting to both increase the effective local concentration and allosterically to coordinate function hints at how higher level cellular regulation takes place; in our case here, it also provides insight into how actin dynamically controls and is controlled by cluster molecules, such as Ras. A cluster consists of multiple copies of each of the proteins, and is highly dynamic persisting only sufficiently long for a burst of signalling activity to go through. Abbreviations used in the figure are: APC, adenomatous polyposis coli; Cdc45, cell division control protein 42 homolog; Clip-170, cytoplasmic linker protein-170; Rac1, Ras-related C3 botulinum toxin substrate 1; S100B, S100 calcium binding protein B.
Paper: Oligomerization and nanocluster organization render specificity. Ruth Nussinov, et al. Biol Rev Camb Philos Soc. ;90(2):587-598. PMC4263682, Fig. 1
Pathway figure: An example of a cluster illustrating Ras activation
